Curated chemical-gene interactions, Comparative Toxicogenomics Database (part 11 of 27)
Organism: Mus musculus

- [the compound deficiency co-treated with Choline deficiency co-treated with Folic Acid deficiency] results in increased expression of HMGB2 mRNA (PMID 20938992)
- [the compound deficiency co-treated with Choline deficiency co-treated with Folic Acid deficiency] results in decreased expression of HMGCR mRNA (PMID 20938992)
- [the compound deficiency co-treated with Choline deficiency] results in increased expression of HMGCR mRNA (PMID 18952117)
- RXRA gene mutant form promotes the reaction [[the compound deficiency co-treated with Choline deficiency] results in increased expression of HMGCR mRNA] (PMID 18952117)
- [the compound deficiency co-treated with Choline deficiency co-treated with Folic Acid deficiency] results in decreased expression of HMGCS1 mRNA (PMID 20938992)
- [the compound deficiency co-treated with Choline deficiency co-treated with Folic Acid deficiency] results in decreased methylation of and results in increased expression of HMGN2 (PMID 20938992)
- [the compound deficiency co-treated with Choline deficiency co-treated with Folic Acid deficiency] results in decreased methylation of HMGN2 gene (PMID 20938992)
- [the compound deficiency co-treated with Choline deficiency co-treated with Folic Acid deficiency] results in increased expression of HMGN2 mRNA (PMID 20938992)
- [the compound deficiency co-treated with Choline deficiency co-treated with Folic Acid deficiency] results in increased expression of HMGN3 mRNA (PMID 20938992)
- [the compound deficiency co-treated with Choline deficiency co-treated with 3,4,5,3',4'-pentachlorobiphenyl] results in increased expression of HMOX1 mRNA (PMID 28163111)
- [the compound deficiency co-treated with Choline deficiency co-treated with Folic Acid deficiency] results in increased expression of HMOX1 mRNA (PMID 20938992)
- [the compound deficiency co-treated with Choline deficiency] results in increased expression of HMOX1 mRNA (PMID 25690533, 28133511)
- chrysin inhibits the reaction [[the compound deficiency co-treated with Choline deficiency] results in increased phosphorylation of and affects the localization of HNF4A protein] (PMID 32220030)
- [the compound deficiency co-treated with Choline deficiency] results in increased phosphorylation of and affects the localization of HNF4A protein (PMID 32220030)
- [the compound deficiency co-treated with Choline deficiency co-treated with Folic Acid deficiency] results in increased expression of HNRNPA1 mRNA (PMID 20938992)
- [the compound deficiency co-treated with Choline deficiency co-treated with Folic Acid deficiency] results in decreased methylation of HNRNPA2B1 gene (PMID 20938992)
- [the compound deficiency co-treated with Choline deficiency co-treated with Folic Acid deficiency] results in decreased methylation of HNRNPF gene (PMID 20938992)
- [the compound deficiency co-treated with Choline deficiency co-treated with Folic Acid deficiency] results in increased methylation of HNRNPR gene (PMID 20938992)
- [the compound deficiency co-treated with Choline deficiency co-treated with Folic Acid deficiency] results in increased methylation of HOMEZ gene (PMID 20938992)
- [the compound deficiency co-treated with Choline deficiency co-treated with Folic Acid deficiency] results in decreased methylation of HOXA11 gene (PMID 20938992)
- [the compound deficiency co-treated with Choline deficiency co-treated with Folic Acid deficiency] results in increased methylation of HOXA3 gene (PMID 20938992)
- [the compound deficiency co-treated with Choline deficiency co-treated with Folic Acid deficiency] results in decreased methylation of HOXA4 gene (PMID 20938992)
- [the compound deficiency co-treated with Choline deficiency co-treated with Folic Acid deficiency] results in decreased methylation of HOXA7 gene (PMID 20938992)
- [the compound deficiency co-treated with Choline deficiency co-treated with Folic Acid deficiency] results in increased methylation of HOXB1 gene (PMID 20938992)
- [the compound deficiency co-treated with Choline deficiency co-treated with Folic Acid deficiency] results in decreased methylation of HOXB2 gene (PMID 20938992)
- [the compound deficiency co-treated with Choline deficiency co-treated with Folic Acid deficiency] results in decreased methylation of HOXB6 gene (PMID 20938992)
- [the compound deficiency co-treated with Choline deficiency co-treated with Folic Acid deficiency] results in increased methylation of HOXB8 gene (PMID 20938992)
- [the compound deficiency co-treated with Choline deficiency co-treated with Folic Acid deficiency] results in decreased methylation of HOXC11 gene (PMID 20938992)
- [the compound deficiency co-treated with Choline deficiency co-treated with Folic Acid deficiency] results in decreased methylation of HOXC4 gene (PMID 20938992)
- [the compound deficiency co-treated with Choline deficiency co-treated with Folic Acid deficiency] results in decreased methylation of HOXD10 gene (PMID 20938992)
- [the compound deficiency co-treated with Choline deficiency co-treated with Folic Acid deficiency] results in increased methylation of HOXD3 gene (PMID 20938992)
- [the compound deficiency co-treated with Choline deficiency co-treated with Folic Acid deficiency] results in increased methylation of HOXD9 gene (PMID 20938992)
- [the compound deficiency co-treated with Choline deficiency co-treated with Folic Acid deficiency] results in decreased expression of HPGD mRNA (PMID 20938992)
- [the compound deficiency co-treated with Choline deficiency co-treated with Folic Acid deficiency] results in increased expression of HPGDS mRNA (PMID 20938992)
- [the compound deficiency co-treated with Choline deficiency co-treated with Folic Acid deficiency] results in decreased methylation of HPS1 gene (PMID 20938992)
- [the compound deficiency co-treated with Choline deficiency co-treated with Folic Acid deficiency] results in increased expression of HR mRNA (PMID 20938992)
- [the compound deficiency co-treated with Choline deficiency co-treated with Folic Acid deficiency] results in decreased methylation of HRK gene (PMID 20938992)
- [the compound deficiency co-treated with Choline deficiency co-treated with Folic Acid deficiency] results in increased expression of HS3ST1 mRNA (PMID 20938992)
- [the compound deficiency co-treated with Choline deficiency co-treated with Folic Acid deficiency] results in decreased methylation of and results in increased expression of HS3ST3A1 (PMID 20938992)
- [the compound deficiency co-treated with Choline deficiency co-treated with Folic Acid deficiency] results in decreased methylation of HS3ST3A1 gene (PMID 20938992)
- [the compound deficiency co-treated with Choline deficiency co-treated with Folic Acid deficiency] results in increased expression of HS3ST3A1 mRNA (PMID 20938992)
- [the compound deficiency co-treated with Choline deficiency co-treated with Folic Acid deficiency] results in increased methylation of HS3ST6 gene (PMID 20938992)
- [the compound deficiency co-treated with Choline deficiency co-treated with Folic Acid deficiency] results in increased expression of HS6ST2 mRNA (PMID 20938992)
- [the compound deficiency co-treated with Choline deficiency co-treated with Folic Acid deficiency] results in increased methylation of HS6ST2 gene (PMID 20938992)
- [the compound deficiency co-treated with Choline deficiency co-treated with Folic Acid deficiency] results in increased methylation of HS6ST3 gene (PMID 20938992)
- [the compound deficiency co-treated with Choline deficiency co-treated with Folic Acid deficiency] results in decreased expression of HSD3B1 mRNA (PMID 20938992)
- [Choline deficiency co-treated with Folic Acid deficiency co-treated with the compound deficiency] results in decreased expression of HSD3B5 mRNA (PMID 29127188)
- [Choline deficiency co-treated with Folic Acid deficiency co-treated with the compound deficiency] results in decreased expression of HSD3B6 mRNA (PMID 29127188)
- [the compound deficiency co-treated with Choline deficiency co-treated with Folic Acid deficiency] results in increased methylation of HSPA12A gene (PMID 20938992)
- [the compound deficiency co-treated with Choline deficiency co-treated with Folic Acid deficiency] results in decreased methylation of HSPA2 gene (PMID 20938992)
- [the compound deficiency co-treated with Choline deficiency co-treated with Folic Acid deficiency] results in decreased methylation of HSPA4L gene (PMID 20938992)
- [the compound deficiency co-treated with Choline deficiency co-treated with Folic Acid deficiency] results in decreased methylation of HSPA5 gene (PMID 20938992)
- [the compound deficiency co-treated with Choline deficiency] results in increased expression of HSPA5 protein (PMID 23038002)
- Tamoxifen inhibits the reaction [[the compound deficiency co-treated with Choline deficiency] results in increased expression of HSPA5 protein] (PMID 23038002)
- [the compound deficiency co-treated with Choline deficiency co-treated with Folic Acid deficiency] results in increased methylation of HSPA8 gene (PMID 20938992)
- [the compound deficiency co-treated with Choline deficiency co-treated with Folic Acid deficiency] results in increased methylation of HTR1B gene (PMID 20938992)
- [the compound deficiency co-treated with Choline deficiency co-treated with Folic Acid deficiency] results in increased methylation of HTR7 gene (PMID 20938992)
- [the compound deficiency co-treated with Choline deficiency co-treated with Folic Acid deficiency] results in increased expression of HTRA3 mRNA (PMID 20938992)
- [the compound deficiency co-treated with Choline deficiency co-treated with Folic Acid deficiency] results in increased expression of HVCN1 mRNA (PMID 20938992)
- [the compound deficiency co-treated with Choline deficiency co-treated with Folic Acid deficiency] results in decreased expression of HYAL3 mRNA (PMID 20938992)
- [the compound deficiency co-treated with Choline deficiency co-treated with Folic Acid deficiency] results in decreased methylation of HYI gene (PMID 20938992)
- [the compound deficiency co-treated with Choline deficiency co-treated with Folic Acid deficiency] results in decreased expression of HYOU1 mRNA (PMID 20938992)
- [the compound deficiency co-treated with Choline deficiency co-treated with Folic Acid deficiency] results in decreased methylation of HYOU1 gene (PMID 20938992)
- [the compound deficiency co-treated with Choline deficiency co-treated with Folic Acid deficiency] results in decreased expression of IARS2 mRNA (PMID 20938992)
- [the compound deficiency co-treated with Choline deficiency co-treated with Folic Acid deficiency] results in increased expression of ICA1 mRNA (PMID 20938992)
- [the compound deficiency co-treated with Choline deficiency co-treated with Folic Acid deficiency] results in decreased methylation of ICA1L gene (PMID 20938992)
- 3,4,5,3',4'-pentachlorobiphenyl promotes the reaction [[the compound deficiency co-treated with Choline deficiency] results in increased expression of ICAM1 protein] (PMID 28973532)
- [the compound deficiency co-treated with Choline deficiency co-treated with aroclor 1260] results in increased expression of ICAM1 protein (PMID 28163111)
- [the compound deficiency co-treated with Choline deficiency co-treated with Dietary Fats] results in increased expression of ICAM1 mRNA (PMID 31678261)
- [the compound deficiency co-treated with Choline deficiency] results in increased expression of ICAM1 mRNA (PMID 20697377, 28163111)
- [the compound deficiency co-treated with Choline deficiency] results in increased expression of ICAM1 protein (PMID 28973532)
- Smoke affects the reaction [[the compound deficiency co-treated with Choline deficiency co-treated with Dietary Fats] results in increased expression of ICAM1 mRNA] (PMID 31678261)
- [the compound deficiency co-treated with Choline deficiency co-treated with Folic Acid deficiency] results in increased methylation of ICAM5 gene (PMID 20938992)
- [the compound deficiency co-treated with Choline deficiency co-treated with Folic Acid deficiency] results in decreased expression of ICOS mRNA (PMID 20938992)
- [the compound deficiency co-treated with Choline deficiency co-treated with Folic Acid deficiency] results in increased expression of ICOSL mRNA (PMID 20938992)
- [the compound deficiency co-treated with Choline deficiency co-treated with Folic Acid deficiency] results in increased expression of ID1 mRNA (PMID 20938992)
- [the compound deficiency co-treated with Choline deficiency co-treated with Folic Acid deficiency] results in increased expression of ID2 mRNA (PMID 20938992)
- [the compound deficiency co-treated with Choline deficiency co-treated with Folic Acid deficiency] results in increased methylation of IDH2 gene (PMID 20938992)
- [the compound deficiency co-treated with Choline deficiency co-treated with Folic Acid deficiency] results in decreased expression of IDI1 mRNA (PMID 20938992)
- [the compound deficiency co-treated with Choline deficiency co-treated with Folic Acid deficiency] results in increased expression of IER3 mRNA (PMID 20938992)
- [the compound deficiency co-treated with Choline deficiency co-treated with Folic Acid deficiency] results in increased expression of IER5 mRNA (PMID 20938992)
- [the compound deficiency co-treated with Choline deficiency co-treated with Folic Acid deficiency] results in increased expression of IER5L mRNA (PMID 20938992)
- [the compound deficiency co-treated with Choline deficiency co-treated with Folic Acid deficiency] results in increased expression of IFI27 mRNA (PMID 20938992)
- [the compound deficiency co-treated with Choline deficiency co-treated with Folic Acid deficiency] results in increased expression of IFI30 mRNA (PMID 20938992)
- [the compound deficiency co-treated with Choline deficiency co-treated with Folic Acid deficiency] results in increased expression of IFITM1 mRNA (PMID 20938992)
- [the compound deficiency co-treated with Choline deficiency co-treated with Folic Acid deficiency] results in increased expression of IFITM6 mRNA (PMID 20938992)
- [the compound deficiency co-treated with Choline deficiency] results in decreased expression of IFNG protein (PMID 28100771)
- the compound inhibits the reaction [Acetaminophen results in increased expression of IFNG mRNA] (PMID 19739265)
- the compound inhibits the reaction [Acetaminophen results in increased expression of IFNG protein] (PMID 19739265)
- [the compound deficiency co-treated with Choline deficiency co-treated with Folic Acid deficiency] results in decreased methylation of and results in increased expression of IFNGR2 (PMID 20938992)
- [the compound deficiency co-treated with Choline deficiency co-treated with Folic Acid deficiency] results in decreased methylation of IFNGR2 gene (PMID 20938992)
- [the compound deficiency co-treated with Choline deficiency co-treated with Folic Acid deficiency] results in increased expression of IFNLR1 mRNA (PMID 20938992)
- [the compound deficiency co-treated with Choline deficiency co-treated with Folic Acid deficiency] results in increased expression of IFRD1 mRNA (PMID 20938992)
- [the compound deficiency co-treated with Choline deficiency co-treated with Folic Acid deficiency] results in increased expression of IFT56 mRNA (PMID 20938992)
- [the compound deficiency co-treated with Choline deficiency co-treated with Folic Acid deficiency] results in increased expression of IFT57 mRNA (PMID 20938992)
- [the compound deficiency co-treated with Choline deficiency co-treated with Folic Acid deficiency] results in increased methylation of IFT57 gene (PMID 20938992)
- [the compound deficiency co-treated with Choline deficiency co-treated with Folic Acid deficiency] results in increased expression of IGDCC4 mRNA (PMID 20938992)
- [the compound deficiency co-treated with Choline deficiency co-treated with Folic Acid deficiency] results in increased expression of IGF2 mRNA (PMID 20938992)
- [the compound deficiency co-treated with Choline deficiency co-treated with Folic Acid deficiency] results in increased methylation of IGF2 gene (PMID 20938992)
- [the compound deficiency co-treated with Choline deficiency co-treated with Folic Acid deficiency] results in decreased methylation of and results in increased expression of IGF2BP2 (PMID 20938992)
- [the compound deficiency co-treated with Choline deficiency co-treated with Folic Acid deficiency] results in decreased methylation of IGF2BP2 gene (PMID 20938992)
- [the compound deficiency co-treated with Choline deficiency co-treated with Folic Acid deficiency] results in increased expression of IGF2BP2 mRNA (PMID 20938992)
- [the compound deficiency co-treated with Choline deficiency co-treated with Folic Acid deficiency] results in increased expression of IGFBP1 mRNA (PMID 20938992)
- [the compound deficiency co-treated with Choline deficiency co-treated with Folic Acid deficiency] results in increased expression of IGSF1 mRNA (PMID 20938992)
- [the compound deficiency co-treated with Choline deficiency co-treated with Folic Acid deficiency] results in increased expression of IGSF11 mRNA (PMID 20938992)
- [the compound deficiency co-treated with Choline deficiency co-treated with Folic Acid deficiency] results in increased methylation of IGSF21 gene (PMID 20938992)
- [the compound deficiency co-treated with Choline deficiency co-treated with Folic Acid deficiency] results in increased expression of IGSF6 mRNA (PMID 20938992)
- [the compound deficiency co-treated with Choline deficiency co-treated with Folic Acid deficiency] results in decreased methylation of IGSF8 gene (PMID 20938992)
- [the compound deficiency co-treated with Choline deficiency co-treated with Folic Acid deficiency] results in increased expression of IGSF9 mRNA (PMID 20938992)
- [the compound deficiency co-treated with Choline deficiency co-treated with Folic Acid deficiency] results in increased expression of IHH mRNA (PMID 20938992)
- [3,4,5,3',4'-pentachlorobiphenyl co-treated with the compound deficiency co-treated with Choline deficiency] results in decreased expression of IL10 mRNA (PMID 28973532)
- 5-(3-methoxy-5-(4-methoxystyryl)phenoxy)-2,2-dimethylpentanoic acid analog inhibits the reaction [[the compound deficiency co-treated with Choline deficiency] results in increased expression of IL10 protein] (PMID 30745416)
- [the compound deficiency co-treated with Choline deficiency] results in decreased expression of IL10 mRNA (PMID 28973532)
- [the compound deficiency co-treated with Choline deficiency] results in increased expression of IL10 protein (PMID 30745416)
- obeticholic acid inhibits the reaction [[the compound deficiency co-treated with Choline deficiency] results in increased expression of IL10 protein] (PMID 30745416)
- Resveratrol inhibits the reaction [[the compound deficiency co-treated with Choline deficiency] results in increased expression of IL10 protein] (PMID 30745416)
- [the compound deficiency co-treated with Choline deficiency co-treated with Folic Acid deficiency] results in decreased methylation of IL10RA gene (PMID 20938992)
- [the compound deficiency co-treated with Choline deficiency co-treated with Folic Acid deficiency] results in increased expression of IL10RB mRNA (PMID 20938992)
- [the compound deficiency co-treated with Choline deficiency co-treated with Folic Acid deficiency] results in increased expression of IL12B mRNA (PMID 20938992)
- [the compound deficiency co-treated with Choline deficiency co-treated with Folic Acid deficiency] results in increased methylation of IL12RB1 gene (PMID 20938992)
- [the compound deficiency co-treated with Choline deficiency co-treated with Folic Acid deficiency] results in decreased methylation of IL13RA1 gene (PMID 20938992)
- [the compound deficiency co-treated with Choline deficiency co-treated with Folic Acid deficiency] results in increased methylation of IL17RB gene (PMID 20938992)
- [the compound deficiency co-treated with Choline deficiency co-treated with Folic Acid deficiency] results in increased expression of IL17RE mRNA (PMID 20938992)
- Atorvastatin inhibits the reaction [[the compound deficiency co-treated with Choline deficiency] results in increased expression of IL18 protein] (PMID 37023836)
- Emodin inhibits the reaction [[the compound deficiency co-treated with Choline deficiency] results in increased expression of IL18 protein] (PMID 37023836)
- [the compound deficiency co-treated with Choline deficiency] results in increased expression of IL18 mRNA (PMID 37023836)
- [the compound deficiency co-treated with Choline deficiency] results in increased expression of IL18 protein (PMID 37023836)
- rhein inhibits the reaction [[the compound deficiency co-treated with Choline deficiency] results in increased expression of IL18 protein] (PMID 37023836)
- alisol A 24-acetate inhibits the reaction [[Choline deficiency co-treated with the compound deficiency] results in increased expression of IL1B mRNA] (PMID 29883724)
- alisol A 24-acetate inhibits the reaction [[Choline deficiency co-treated with the compound deficiency] results in increased expression of IL1B protein] (PMID 29883724)
- Atorvastatin inhibits the reaction [[the compound deficiency co-treated with Choline deficiency] results in increased expression of IL1B mRNA] (PMID 37023836)
- Atorvastatin inhibits the reaction [[the compound deficiency co-treated with Choline deficiency] results in increased expression of IL1B protein] (PMID 37023836)
- Bezafibrate inhibits the reaction [[Choline deficiency co-treated with the compound deficiency] results in increased expression of IL1B mRNA] (PMID 18513333)
- caryophyllene inhibits the reaction [[the compound deficiency co-treated with Choline deficiency] results in increased expression of IL1B mRNA] (PMID 29097836)
- Chenodeoxycholic Acid affects the reaction [alisol A 24-acetate inhibits the reaction [[Choline deficiency co-treated with the compound deficiency] results in increased expression of IL1B mRNA]] (PMID 29883724)
- Chloroquine inhibits the reaction [Resveratrol inhibits the reaction [[Choline deficiency co-treated with the compound deficiency] results in increased expression of IL1B protein]] (PMID 26498332)
- Chloroquine promotes the reaction [[Choline deficiency co-treated with the compound deficiency] results in increased expression of IL1B mRNA] (PMID 26498332)
- Chloroquine promotes the reaction [[Choline deficiency co-treated with the compound deficiency] results in increased expression of IL1B protein] (PMID 26498332)
- [Choline deficiency co-treated with the compound deficiency] results in increased expression of IL1B mRNA (PMID 18513333, 26498332, 29883724)
- [Choline deficiency co-treated with the compound deficiency] results in increased expression of IL1B protein (PMID 26498332, 29883724)
- Emodin inhibits the reaction [[the compound deficiency co-treated with Choline deficiency] results in increased expression of IL1B mRNA] (PMID 37023836)
- Emodin inhibits the reaction [[the compound deficiency co-treated with Choline deficiency] results in increased expression of IL1B protein] (PMID 37023836)
- fuzheng huayu inhibits the reaction [[the compound deficiency co-treated with Choline deficiency] results in increased expression of IL1B mRNA] (PMID 38042390)
- [the compound deficiency co-treated with Choline deficiency co-treated with Dietary Fats co-treated with cyanoginosin LR] results in increased expression of IL1B protein (PMID 34416350)
- [the compound deficiency co-treated with Choline deficiency co-treated with Dietary Fats] results in increased expression of IL1B protein (PMID 31678261)
- [the compound deficiency co-treated with Choline deficiency co-treated with RXRA gene mutant form] results in increased expression of IL1B mRNA (PMID 18952117)
- [the compound deficiency co-treated with Choline deficiency co-treated with RXRA gene mutant form] results in increased expression of IL1B protein (PMID 18952117)
- [the compound deficiency co-treated with Choline deficiency] results in decreased expression of IL1B protein (PMID 28100771)
- [the compound deficiency co-treated with Choline deficiency] results in increased expression of IL1B mRNA (PMID 20697377, 28133511, 29097836)
- [the compound deficiency co-treated with Choline deficiency] results in increased expression of IL1B protein (PMID 37023836)
- NLRP3 protein affects the reaction [[the compound deficiency co-treated with Choline deficiency co-treated with Dietary Fats co-treated with cyanoginosin LR] results in increased expression of IL1B protein] (PMID 34416350)
- Resveratrol inhibits the reaction [[Choline deficiency co-treated with the compound deficiency] results in increased expression of IL1B mRNA] (PMID 26498332)
- Resveratrol inhibits the reaction [[Choline deficiency co-treated with the compound deficiency] results in increased expression of IL1B protein] (PMID 26498332)
- rhein inhibits the reaction [[the compound deficiency co-treated with Choline deficiency] results in increased expression of IL1B mRNA] (PMID 37023836)
- rhein inhibits the reaction [[the compound deficiency co-treated with Choline deficiency] results in increased expression of IL1B protein] (PMID 37023836)
- Smoke affects the reaction [[the compound deficiency co-treated with Choline deficiency co-treated with Dietary Fats] results in increased expression of IL1B protein] (PMID 31678261)
- tianhuang inhibits the reaction [[the compound deficiency co-treated with Choline deficiency] results in increased expression of IL1B mRNA] (PMID 38042390)
- [the compound deficiency co-treated with Choline deficiency co-treated with Folic Acid deficiency] results in increased expression of IL1R2 mRNA (PMID 20938992)
- [the compound deficiency co-treated with Choline deficiency co-treated with Folic Acid deficiency] results in decreased methylation of IL1RAPL2 gene (PMID 20938992)
- [the compound deficiency co-treated with Choline deficiency co-treated with Folic Acid deficiency] results in increased methylation of IL1RL2 gene (PMID 20938992)
- [Choline deficiency co-treated with Folic Acid deficiency co-treated with the compound deficiency] results in increased expression of IL1RN mRNA (PMID 29127188)
- [the compound deficiency co-treated with Choline deficiency co-treated with Folic Acid deficiency] results in increased expression of IL1RN mRNA (PMID 20938992)
- [the compound deficiency co-treated with Choline deficiency] results in increased expression of IL1RN mRNA (PMID 28133511)
- [the compound deficiency co-treated with Choline deficiency co-treated with Folic Acid deficiency] results in increased expression of IL20RB mRNA (PMID 20938992)
- [the compound deficiency co-treated with Choline deficiency co-treated with Folic Acid deficiency] results in decreased methylation of IL4I1 gene (PMID 20938992)
- [the compound deficiency co-treated with Choline deficiency co-treated with Folic Acid deficiency] results in increased methylation of IL4RA gene (PMID 20938992)
- [3,4,5,3',4'-pentachlorobiphenyl co-treated with the compound deficiency co-treated with Choline deficiency] results in increased expression of IL6 mRNA (PMID 28973532)
- 5-(3-methoxy-5-(4-methoxystyryl)phenoxy)-2,2-dimethylpentanoic acid analog inhibits the reaction [[the compound deficiency co-treated with Choline deficiency] results in increased expression of IL6 protein] (PMID 30745416)
- alisol A 24-acetate inhibits the reaction [[Choline deficiency co-treated with the compound deficiency] results in increased expression of IL6 mRNA] (PMID 29883724)
- Atorvastatin inhibits the reaction [[the compound deficiency co-treated with Choline deficiency] results in increased expression of IL6 protein] (PMID 37023836)
- Bezafibrate inhibits the reaction [[Choline deficiency co-treated with the compound deficiency] results in increased expression of IL6 mRNA] (PMID 18513333)
- caryophyllene inhibits the reaction [[the compound deficiency co-treated with Choline deficiency] results in increased expression of IL6 mRNA] (PMID 29097836)
- Chloroquine inhibits the reaction [Resveratrol inhibits the reaction [[Choline deficiency co-treated with the compound deficiency] results in increased expression of IL6 protein]] (PMID 26498332)
- Chloroquine promotes the reaction [[Choline deficiency co-treated with the compound deficiency] results in increased expression of IL6 mRNA] (PMID 26498332)
- Chloroquine promotes the reaction [[Choline deficiency co-treated with the compound deficiency] results in increased expression of IL6 protein] (PMID 26498332)
- [Choline deficiency co-treated with the compound deficiency] results in increased expression of IL6 mRNA (PMID 18513333, 26498332, 29883724)
- [Choline deficiency co-treated with the compound deficiency] results in increased expression of IL6 protein (PMID 26498332)
- Emodin inhibits the reaction [[the compound deficiency co-treated with Choline deficiency] results in increased expression of IL6 protein] (PMID 37023836)
- Fenofibrate inhibits the reaction [[the compound deficiency co-treated with Choline deficiency] results in increased expression of IL6 mRNA] (PMID 19593819)
- [the compound deficiency co-treated with Choline deficiency co-treated with Dietary Fats] results in increased expression of IL6 protein (PMID 31678261)

Compound: Methionine (MeSH D008715)
